MNXR136641: trehalose-monomycolate-synthesis

Reaction: M_PPM_methoxy_mycolate__2_cyclopropanated_rings (MNXM12168) + alpha,alpha-trehalose 6-phosphate (MNXM448) = M_trehalose_methoxy_mycolate_phosphate_2_cyclopropanated_rings (MNXM12178) + M_Polyprenyl_mannose (MNXM3301)
Not balanced or not checked.
Compounds:
- M_PPM_methoxy_mycolate__2_cyclopropanated_rings (MNXM12168; seedM:cpd16248)
- alpha,alpha-trehalose 6-phosphate (MNXM448; chebi:58429), C12H21O14P, charge -2, SMILES O=P([O-])([O-])OC[C@H]1O[C@H](O[C@H]2O[C@H](CO)[C@@H](O)[C@H](O)[C@H]2O)[C@H](O)[C@@H](O)[C@@H]1O
- M_trehalose_methoxy_mycolate_phosphate_2_cyclopropanated_rings (MNXM12178; seedM:cpd16272)
- M_Polyprenyl_mannose (MNXM3301; seedM:cpd16246)

The same reaction in each source database:
- ModelSEED rxn11365 (trehalose-monomycolate-synthesis; TMMS2; trehalose_monomycolate_synthesis): H+ + Trehalose 6-phosphate + M_PPM_methoxy_mycolate__2_cyclopropanated_rings = M_Polyprenyl_mannose + M_trehalose_methoxy_mycolate_phosphate_2_cyclopropanated_rings
